The majority of iron in human body is found intracellularly bound to hemoproteins, while transferrin comprises only 6–7.5% of the body’s iron pool accessible to bacteria. Circulating erythrocytes are the primary iron-containing cells in the body, with between 60% and 75% of the body’s iron content being bound to hemoglobin. The oxygen storage protein, myoglobin, accounts for an additional 8–10%. Other hemoproteins, along with iron-containing proteins such as iron sulfur proteins, make up a further 4–5% of iron in the human body (Skaar, Schneewind, 2004 and refs therein).

Hemoprotein utilization is best understood in Gram-Negative bacteria (see Subsystem: "Hemin transport system"). Most of these organisms use TonB-dependent outer membrane receptors that directly bind to hemoproteins, extract, and transport the heme or the iron through the receptor cavity. A few bacteria produce hemophores that remove the heme and convey it to surface receptors and/or surface or secreted proteases that can release heme from hemoglobin. Heme or iron crosses the cytoplasmic membrane by binding protein-dependent transport systems (PBT). The proteins of heme-PBT systems share homology and sequence signatures with transporters of siderophores and vitamin B12 (Bates et al., 2003).

In Gram-Positive bacteria proteins and genes involved in heme or hemoglobin utilization are only beginning to be understood and are currently under intense investigation, especially in Staphylococci, which preferentially acquire heme-iron over other physiologically relevant iron sources (Skaar et al. 2004b). The molecular machinery responsible for staphylococcal heme acquisition is encoded by two distinct systems, the iron-regulated surface determinant system (Isd), and the heme transport system (Hts) (Mazmanian et al. 2003; Skaar et al. 2004b). The Isd heme import machinery is comprised of 10 genes (Fur-regulated), encoding 4 cell wall anchored proteins (IsdABCH), a transpeptidase (SrtB), a membrane transport system (IsdDEF), and two cytoplasmic monooxygenases (IsdGI) (reviewed in Reniere et al., 2007). Heme in S. aureus can also transit into the cytoplasm through the ABC-type transport system HtsABC, which is the more dominant heme transport system in vitro, than IsdDEF (Skaar et al. 2004b). The Hts system exhibits strong identity to permease components of the HmuTUV heme transport system of Yersinia sp., Corynebacterium sp. (Drazek et al., 2000) and other species.

Hemolytic S. pyogenes could use the hemoglobin-haptoglobin complex, hemoglobin, myoglobin, heme-albumin, and catalase, but not transferrin or lactoferrin as iron source in the human body. ABC-type transporter SiaABC located within a highly conserved, iron regulated, 10-gene operon contributes to heme uptake in this organism (Bates et al., 2002). The operon’s first gene named Shr (for streptococcal hemoprotein receptor) encodes a novel bacterial protein that bound hemoglobin, myoglobin, heme-albumin, and hemoglobin-haptoglobin (but not apo-haptoglobin). In addition to SiaABC, two other pneumococcal operons piu and pia (formerly pit1 and pit2), encoding homologous ABC transporters, were identified (Brown et al., 2001; Brown et al., 2002). The piu and pia transporters are required for the transport of inorganic iron, as well as for iron capture from hemoglobin. Significant defects in hemoglobin utilization were observed only when both loci where inactivated (Bates et al., 2003). Their homologs in other organisms may or may NOT utilize heme (and have been included in this SS as merely Auxiliary roles)

Three potential fates of host-derived heme have been suggested in S. aureus: (i) degradation for use as a nutrient iron source, (ii) incorporation into bacterial heme-binding proteins for use as an enzyme cofactor, or (iii) eflux through a dedicated transport system HrtAB (Reniere et al., 2007). When intracellular Fe concentration is low, iron can be obtain through enzymatic degradation of acquired heme. Three families of Heme oxygenases have been described: HmuO-like family (prototype in C. diphtheria (Schmitt 1997b)), the ChuS-family (E. coli (Suits et al., 2005)), and the IsdG-family of monooxygenases (first described in S. aureus (Skaar et al., 2005a)). Mechanism dealing with toxicity of acquired heme are not yet understood, however HrtAB transporter has been identified as putative heme efflux pump (Reniere et al., 2007)

These are the curators' notes on the SEED subsystem Heme, hemin uptake and utilization systems in GramPositives.